Regulon: FruR regulon
Organism: Streptococcus mutans UA159
Source: RegPrecise 3
Regulator type: Transcription factor
Regulation mode: repressor
Size: 3 genes in 1 operons
Method: comparative genomics reconstruction; positions are relative to the first gene's start codon
Biological process: Fructose utilization
Effector: Fructose-6-phosphate
Regulator family: DeoR
Regulator locus tag: SMU.870
Regulog: FruR - Streptococcaceae

Regulated operons:
- fruR-fruB-fruA. Sites: TGGTAGAATTTGGTAGAAAT at -35 (score 5.3); TGGTAGAAATTGCTTGACAG at -25 (score 5.6). Genes: fruR (SMU.870): Fructose utilization transcriptional regulator FruR, DeoR family; fruB (SMU.871): 1-phosphofructokinase (EC 2.7.1.56); fruA (SMU.872): Fructose-specific PTS, EIIABC component (EC 2.7.1.69).
